# CHRNA1
Type: protein
Organism: Homo sapiens
Identifier: P02708
Protein name: Acetylcholine receptor subunit alpha

Curated causal relations that act on it:
WNT11 (Protein Wnt-11) up-regulates CHRNA1 (indirect).
  Evidence (PMID 22309736; Homo sapiens, neuron, muscle): We identified five wnts (wnt9a, wnt9b, wnt10b, wnt11, and wnt16) that are able to stimulate achr clustering, of which wnt9a and wnt11 are expressed abundantly in developing muscles.

WNT16 (Protein Wnt-16) up-regulates CHRNA1 (indirect).
  Evidence (PMID 22309736; Homo sapiens, neuron, muscle): We identified five wnts (wnt9a, wnt9b, wnt10b, wnt11, and wnt16) that are able to stimulate achr clustering, of which wnt9a and wnt11 are expressed abundantly in developing muscles.

WNT9A (Protein Wnt-9a) up-regulates CHRNA1 by binding.
  Evidence (PMID 22309736; Homo sapiens, neuron, muscle): We identified five wnts (wnt9a, wnt9b, wnt10b, wnt11, and wnt16) that are able to stimulate achr clustering, of which wnt9a and wnt11 are expressed abundantly in developing muscles.

WNT9B (Protein Wnt-9b) up-regulates CHRNA1 by binding.
  Evidence (PMID 22309736; Homo sapiens, neuron, muscle): We identified five wnts (wnt9a, wnt9b, wnt10b, wnt11, and wnt16) that are able to stimulate achr clustering, of which wnt9a and wnt11 are expressed abundantly in developing muscles.